A mathematical model (cellular organisms)

Compartments: default (size 1) GO:0005623

Species
- PFKL: symbol s1; protein; initial 1; UniProt P17858 PFKL
- FBPase: symbol s2; protein; initial 1; UniProt P09467 FBP1
- F6P: symbol s3; simple molecule; initial 14.0774; CHEBI:15946
- F1,6BP: symbol s4; simple molecule; initial 104.072; CHEBI:16905
- PEP: symbol s5; simple molecule; initial 108.095; CHEBI:18021
- Isocitrate: symbol s6; simple molecule; initial 1.79487; CHEBI:30887
- 2-oxoglutarate: symbol s7; simple molecule; initial 25.1885; CHEBI:30915
- Malate: symbol s8; simple molecule; initial 68.8788; CHEBI:6650
- F2,6BP: symbol s9; simple molecule; initial 1; CHEBI:28602
- Citrate: symbol s10; simple molecule; initial 17.7476; CHEBI:30769
- sa4_degraded: symbol s11; degraded; initial 0
- ALDO: symbol s12; protein; initial 1; UniProt P04075 ALDOA
- pPFKL: symbol s13; protein; initial 0.768939; UniProt P17858 PFKL
- sa8_degraded: symbol s14; degraded; initial 0
- sa7_degraded: symbol s15; degraded; initial 0
- sa5_degraded: symbol s16; degraded; initial 0
- sa6_degraded: symbol s17; degraded; initial 0
- sa9_degraded: symbol s18; degraded; initial 0
- sa13_degraded: symbol s20; degraded; initial 0
- sa3_degraded: symbol s21; degraded; initial 0
- sa10_degraded: symbol s19; degraded; initial 0
- F6P_proxy: symbol s22; simple molecule; initial 14.0774; fixed; CHEBI:57579

Reactions
1. re1: F6P_proxy => F1,6BP
   catalysts: PFKL, pPFKL
   inhibitors: PEP, Isocitrate, 2-oxoglutarate, Malate, Citrate
   stimulators: F2,6BP
   modifier: F6P_proxy
   rate = s9 / (K_PFKL_f26bp + s9) * K_PFKL_akg / (K_PFKL_akg + s7) * K_PFKL_pep / (K_PFKL_pep + s5) * K_PFKL_cit / (K_PFKL_cit + s10) * K_PFKL_icit / (K_PFKL_icit + s6) * K_PFKL_mal / (K_PFKL_mal + s8) * s13 / (K_PFKL_PHOS_S775 + s13) * Vf_PFKL * s22 / (K_PFKL_f6p + s22)
2. re2: F1,6BP => F6P_proxy
   catalyst: FBPase
   inhibitors: F2,6BP
   stimulators: Citrate
   modifier: F1,6BP
   rate = K_FBPase_f26bp / (K_FBPase_f26bp + s9) * s10 / (K_FBPase_cit + s10) * Vf_FBPase * s4 / (K_FBPase_f16bp + s4)
3. re3: F1,6BP => sa4_degraded
   catalyst: ALDO
   modifier: F1,6BP
   rate = k_ALDO * s4
4. re4: Malate => sa8_degraded
   rate = -k_mal
5. re5: 2-oxoglutarate => sa7_degraded
   rate = -k_akg
6. re6: PEP => sa5_degraded
   rate = -k_pep
7. re7: Isocitrate => sa6_degraded
   rate = -k_icit
8. re8: F2,6BP => sa9_degraded
   rate = -k_f26bp
9. re9: Citrate => sa10_degraded
   rate = -k_cit
10. re10: pPFKL => sa13_degraded
   rate = -k_pfkl_s775
11. re11: F6P => sa3_degraded
   rate = -k_f6p

Rules and equations
- s22 = s3

Parameters
K_FBPase_cit = 0.0211646; K_FBPase_f16bp = 0.10409; K_FBPase_f26bp = 17.5174; K_PFKL_PHOS_S775 = 6.28371; K_PFKL_akg = 24661; K_PFKL_cit = 41.3043; K_PFKL_f26bp = 1.28244; K_PFKL_f6p = 0.0141148; K_PFKL_icit = 1784.51; K_PFKL_mal = 9.54473; K_PFKL_pep = 0.633518; Vf_FBPase = 9.93286
Vf_PFKL = 695064; k_ALDO = 0.00818791; k_mal = 1.00553 substance; k_akg = -3.54449 substance; k_pep = 43.992 substance; k_icit = -0.0382102 substance; k_f26bp = -0.0834303 substance; k_cit = -0.351936 substance; k_pfkl_s775 = -0.0113843 substance; k_f6p = -0.930116

Events
- ev2min: when time > 2, set k_akg = -1.35747, k_cit = 0.351936, k_f6p = 1.35747, k_icit = -0.0382102, k_f26bp = 0.0289245, k_mal = -1.5083, k_pep = 7.54148, k_pfkl_s775 = -0.0113843
- ev5min: when time > 5, set k_akg = 0, k_cit = -0.211161, k_f6p = 0.271493, k_icit = -0.0382102, k_f26bp = 0.119075, k_mal = -0.904977, k_pep = -6.33484, k_pfkl_s775 = 0.0575964
- ev10min: when time > 10, set k_akg = 0.361991, k_cit = 1.08597, k_f6p = -1.05581, k_icit = -0.0382102, k_f26bp = -0.0502074, k_mal = 3.92157, k_pep = 9.04977, k_pfkl_s775 = 0.0067306
- ev15min: when time > 15, set k_akg = 1.08597, k_cit = 0.452489, k_f6p = -0.120664, k_icit = -0.0180995, k_f26bp = 0.100116, k_mal = 1.80995, k_pep = -4.82655, k_pfkl_s775 = 0.0067306
- ev20min: when time > 20, set k_akg = 0.226244, k_cit = 0.377074, k_f6p = -0.165913, k_icit = 0.0316742, k_f26bp = -0.0326015, k_mal = 1.20664, k_pep = -3.61991, k_pfkl_s775 = 0.0067306
- ev30min: when time > 30, set k_akg = 0.369532, k_cit = 0.306687, k_f6p = 0.0703871, k_icit = 0.0316742, k_f26bp = -0.00305563, k_mal = 0.502765, k_pep = -0.301659, k_pfkl_s775 = 0.0067306
- ev45min: when time > 45, set k_akg = 0.369532, k_cit = 0.306687, k_f6p = 0.0703871, k_icit = 0.0316742, k_f26bp = -0.00305563, k_mal = 0.502765, k_pep = -0.301659, k_pfkl_s775 = 0.0067306

This is Yugi2014 - Insulin induced signalling (PFKL phosphorylation) - model 1 (BioModels BIOMD0000000540).

Organism: cellular organisms
Publication: PMID 25131207
Annotated as: GO:0006110, GO:0032868

Yugi2014 - Insulin induced signalling (PFKL phosphorylation) - model 1
Insulin induces phosphorylation and activation of liver-type phosphofructokinase 1, which thereby controls a key reaction in glycolysis. This mechanism is revealed using the mathematical model. In this model, the PFKL phosphorylation time courses are obtained from experimental data.
Author's Note: Katsuyuki Yugi thank Akira Funahashi (Keio University, Japan) for his kind advice in converting the model from MATLAB to SBML.
This model is described in the article:
Reconstruction of insulin signal flow from phosphoproteome and metabolome data.
Yugi K, Kubota H, Toyoshima Y, Noguchi R, Kawata K, Komori Y, Uda S, Kunida K, Tomizawa Y, Funato Y, Miki H, Matsumoto M, Nakayama KI, Kashikura K, Endo K, Ikeda K, Soga T, Kuroda S.
Cell Rep 2014 Aug; 8(4): 1171-1183
Abstract:
Cellular homeostasis is regulated by signals through multiple molecular networks that include protein phosphorylation and metabolites. However, where and when the signal flows through a network and regulates homeostasis has not been explored. We have developed a reconstruction method for the signal flow based on time-course phosphoproteome and metabolome data, using multiple databases, and have applied it to acute action of insulin, an important hormone for metabolic homeostasis. An insulin signal flows through a network, through signaling pathways that involve 13 protein kinases, 26 phosphorylated metabolic enzymes, and 35 allosteric effectors, resulting in quantitative changes in 44 metabolites. Analysis of the network reveals that insulin induces phosphorylation and activation of liver-type phosphofructokinase 1, thereby controlling a key reaction in glycolysis. We thus provide a versatile method of reconstruction of signal flow through the network using phosphoproteome and metabolome data.